SNX5P2 (Homo sapiens): relations recorded in Comparative Toxicogenomics Database

SNX5P2 is affected by isobutanol [PMID 29432896].